A compound

Properties
* Formula: C22H32O3
* Exact mass: 344.2351
* Mol weight: 344.4877

Name of this compound: 11alpha-Hydroxy-12alpha-methyl-pregn-4-ene-3,20-dione
KEGG compound C14964

Cross-references
* PubChem: 17395962
* ChEBI: 79488
* NIKKAJI: J2.791.375J
